Reaction: maleate + H(+) + pyruvate = 3-maleylpyruvate + H2O
Mass and charge balanced.
Compounds:
- maleate (MNXM1239; chebi:30780), C4H2O4, charge -2, SMILES O=C([O-])/C=C\C(=O)[O-]
- H(+) (MNXM1; mnx:PROTON), H, charge 1, SMILES [H+]
- pyruvate (MNXM23; chebi:15361), C3H3O3, charge -1, SMILES CC(=O)C(=O)[O-]
- 3-maleylpyruvate (MNXM2190; chebi:16727), C7H4O6, charge -2, SMILES O=C([O-])/C=C\C(=O)CC(=O)C(=O)[O-]
- H2O (WATER; mnx:WATER), H2O, charge 0, SMILES [H]O[H]

The same reaction in each source database:
- KEGG: Maleylpyruvate + H2O <=> Maleic acid + Pyruvate
- MetaCyc: 3-maleylpyruvate + H2O => H+ + maleate + pyruvate
- Rhea: 3-maleylpyruvate + H2O = maleate + pyruvate + H(+)
- ModelSEED: H2O + Maleylpyruvate = Pyruvate + H+ + Maleate

Names: (2Z)-4,6-dioxohept-2-enedioate acylhydrolase; maleylpyruvate hydrolase; RXN-10447.c
EC numbers: 3.7.1.23 (maleylpyruvate hydrolase)
Source identifiers: KEGG R11257, MetaCyc RXN-10447, Rhea 47956, ModelSEED rxn20920
MetaNetX MNXR114555
